Organism: Legionella pneumophila (strain Paris)

Sub-pathway: L-glutamate and succinate from L-arginine
Step 2 of 5: N-succinylarginine dihydrolase, gene astB (lpp1673), UniProt Q5X4K3, EC 3.5.3.23
  N(2)-succinyl-L-arginine + 2 H2O + 2 H(+) = N(2)-succinyl-L-ornithine + 2 NH4(+) + CO2 [RHEA:19533]
  Evidence for the pathway: by sequence model
Step 4 of 5: N-succinylglutamate 5-semialdehyde dehydrogenase, gene astD (lpp1672), UniProt Q5X4K4, EC 1.2.1.71
  N-succinyl-L-glutamate 5-semialdehyde + NAD(+) + H2O = N-succinyl-L-glutamate + NADH + 2 H(+) [RHEA:10812]
  Evidence for the pathway: by sequence model

Pathway: L-arginine degradation via AST pathway (amino-acid degradation) in Legionella pneumophila (strain Paris).
